MNXR171636: 5-deoxy-D-ribulose 1-phosphate acetaldehyde-lyase (glycerone-phosphate-forming)

Reaction: 5-deoxy-D-ribulose 1-phosphate = acetaldehyde + dihydroxyacetone phosphate
Mass and charge balanced.
EC numbers: 4.1.2.62 (5-deoxyribulose 1-phosphate aldolase)

The same reaction in each source database:
- KEGG R12612 (5-deoxy-D-ribulose 1-phosphate acetaldehyde-lyase (glycerone-phosphate-forming)): 5-Deoxy-D-ribulose 1-phosphate <=> Glycerone phosphate + Acetaldehyde
- MetaCyc RXN-21316: 5-deoxy-D-ribulose 1-phosphate <=> glycerone phosphate + acetaldehyde
- Rhea 61300: 5-deoxy-D-ribulose 1-phosphate = dihydroxyacetone phosphate + acetaldehyde
